MNXR103522: RE1582

Reaction: H(+) + estrone + O2 + NADPH = NADP(+) + 4-hydroxyestrone + H2O
Mass and charge balanced.

The same reaction in each source database:
- BiGG RE1582C (RE1582): H2O H2O + Nicotinamide adenine dinucleotide phosphate + 4-hydroxyestrone = H+ + Nicotinamide adenine dinucleotide phosphate - reduced + O2 O2 + Estrone cytosol
- BiGG RE1582L (RE1582): H2O H2O + 4-hydroxyestrone + Nicotinamide adenine dinucleotide phosphate = H+ + Estrone cytosol + Nicotinamide adenine dinucleotide phosphate - reduced + O2 O2
- BiGG RE1582R (RE1582): H2O H2O + Nicotinamide adenine dinucleotide phosphate + 4-hydroxyestrone = H+ + Nicotinamide adenine dinucleotide phosphate - reduced + O2 O2 + Estrone cytosol
- VMH RE1582C: O2 + h + Nicotinamide adenine dinucleotide phosphate - reduced + estrone => Water + Nicotinamide adenine dinucleotide phosphate + 4-hydroxyestrone
- VMH RE1582L: h + O2 + Nicotinamide adenine dinucleotide phosphate - reduced + estrone => Water + Nicotinamide adenine dinucleotide phosphate + 4-hydroxyestrone
- VMH RE1582R: O2 + h + Nicotinamide adenine dinucleotide phosphate - reduced + estrone => Water + Nicotinamide adenine dinucleotide phosphate + 4-hydroxyestrone
